1-deoxy-11-oxopentalenate (cpd23969) in ModelSEED biochemistry

formula C15H19O3, charge -1, mass 248.0; SMILES C[C@@H]1C(=O)C[C@H]2C(C(=O)[O-])=C[C@@H]3CC(C)(C)C[C@]312; InChIKey QNHNMKVZFMGGJB-LIEMUPCESA-M

Synonyms: (1S,3aR,5aS)-1,7,7-trimethyl-2-oxo-1,2,3,3a,5a,6,7,8-octahydrocyclopenta[c]pentalene-4-carboxylate; (1S,3aR,5aS,8aR)-1,7,7-trimethyl-2-oxo-1,2,3,3a,5a,6,7,8-octahydrocyclopenta[c]pentalene-4-carboxylate; 1-deoxy-11-ketopentalenate; 1-deoxy-11-oxopentalenoic acid

MetaCyc CPD-13625; ChEBI 70780

Formed in:
- NAD + 11beta-hydroxy-1-deoxypentalenate <=> NADH + H+ + 1-deoxy-11-oxopentalenate (rxn23086, EC 1.1.1.340, 1.14.13.-)
Consumed in:
- NADPH + O2 + H+ + 1-deoxy-11-oxopentalenate => H2O + NADP + pentalenolactone D (rxn23082, EC 1.14.13.-, 1.14.13.170)
- NADPH + O2 + H+ + 1-deoxy-11-oxopentalenate => H2O + NADP + neopentalenolactone D (rxn23089, EC 1.14.13.-, 1.14.13.171)
- NADPH + O2 + H+ + 1-deoxy-11-oxopentalenate => H2O + NADP + Neopentalenolactone D (rxn50293)